Vicine
KEGG compound C08437

## Properties
Formula: C10H16N4O7
Exact mass: 304.1019
Mol weight: 304.26

## Cross-references
CAS: 152-93-2
PubChem: 10631
KNApSAcK: C00001515
NIKKAJI: J193.657C
